# Estazolam (JP18/USP/INN)
KEGG drug D00311
Also called: ProSom (TN)

Properties:
Formula: C16H11ClN4
Exact mass: 294.0672
Mol weight: 294.74

Efficacy:
Sedative-hypnotic

Diseases:
Insomnia

Pathways of the targets:
Neuroactive ligand-receptor interaction (hsa04080)
GABAergic synapse (hsa04727)

Metabolism:
Enzyme: CYP3A

Class:
Neuropsychiatric agent
DG01835  Benzodiazepine sedative-hypnotics
DG03202  Hypnotic
DG01567  GABA-A receptor agonist
Metabolizing enzyme substrate
DG01633  CYP3A/CYP3A4 substrate

Classification:
Anatomical Therapeutic Chemical (ATC) classification > N NERVOUS SYSTEM > N05 PSYCHOLEPTICS > N05C HYPNOTICS AND SEDATIVES > N05CD Benzodiazepine derivatives > N05CD04 Estazolam
USP drug classification > Sleep Disorder Agents > Sleep Promoting Agents > Estazolam
Therapeutic category of drugs in Japan > 1  Agents affecting nervous system and sensory organs > 11  Agents affecting central nervous system > 112  Hypnotics and sedatives, anxiolytics > 1124  Benzodiazepins
Drug groups > Neuropsychiatric agent > DG01835  Benzodiazepine sedative-hypnotics
Drug groups > Neuropsychiatric agent > DG03202  Hypnotic
Drug groups > Neuropsychiatric agent > DG01567  GABA-A receptor agonist
Drug groups > Metabolizing enzyme substrate > DG01633  CYP3A/CYP3A4 substrate
Drug classes > Neuropsychiatric agent > DG03202  Hypnotic
Target-based classification of drugs > Ion channels > Ligand-gated ion channels > GABA (ionotropic) > GABR
Drugs listed in the Japanese Pharmacopoeia > Chemicals
Drug metabolizing enzymes and transporters [br08309.html] > Drug metabolizing enzymes
Narcotics and psychotropics in Japan [br08308.html] > Psychotropics by Cabinet order Article 3 (78 substances)

Comment:
Benzodiazepine derivative
Same as: C06981
Therapeutic category: 1124
ATC code: N05CD04
Product: D00311<JP/US>

Cross-references:
CAS: 29975-16-4
PubChem: 7847377
ChEBI: 4858
LigandBox: D00311
NIKKAJI: J9.280K
